RHEA:85835: (2E,17Z)-hexacosadienoyl-CoA + NADPH + H(+) = (17Z)-hexacosenoyl-CoA + NADP(+)

Left side:
- (2E,17Z)-hexacosadienoyl-CoA [(2E,17Z)-hexacosadi-2,17-enoyl-CoA(4−)]: CHEBI:232758; formula C47H78N7O17P3S, charge -4; SMILES CCCCCCCC/C=C\CCCCCCCCCCCCC/C=C/C(=O)SCCNC(=O)CCNC(=O)[C@H](O)C(C)(C)COP(=O)([O-])OP(=O)([O-])OC[C@H]1O[C@@H](n2cnc3c(N)ncnc32)[C@H](O)[C@@H]1OP(=O)([O-])[O-]
- NADPH [NADPH(4−)]: CHEBI:57783; formula C21H26N7O17P3, charge -4; SMILES NC(=O)C1=CN([C@@H]2O[C@H](COP(=O)([O-])OP(=O)([O-])OC[C@H]3O[C@@H](n4cnc5c(N)ncnc54)[C@H](OP(=O)([O-])[O-])[C@@H]3O)[C@@H](O)[C@H]2O)C=CC1
- H(+) [hydron]: CHEBI:15378; formula H, charge 1; SMILES [H+]
Right side:
- (17Z)-hexacosenoyl-CoA [(17Z)-hexacosenoyl-CoA(4−)]: CHEBI:74134; formula C47H80N7O17P3S, charge -4; SMILES CCCCCCCC/C=C\CCCCCCCCCCCCCCCC(=O)SCCNC(=O)CCNC(=O)[C@H](O)C(C)(C)COP(=O)([O-])OP(=O)([O-])OC[C@H]1O[C@@H](n2cnc3c(N)ncnc32)[C@H](O)[C@@H]1OP(=O)([O-])[O-]
- NADP(+) [NADP(3−)]: CHEBI:58349; formula C21H25N7O17P3, charge -3; SMILES NC(=O)c1ccc[n+]([C@@H]2O[C@H](COP(=O)([O-])OP(=O)([O-])OC[C@H]3O[C@@H](n4cnc5c(N)ncnc54)[C@H](OP(=O)([O-])[O-])[C@@H]3O)[C@@H](O)[C@H]2O)c1
Reaction SMILES (left to right): CCCCCCCC/C=C\CCCCCCCCCCCCC/C=C/C(=O)SCCNC(=O)CCNC(=O)[C@H](O)C(C)(C)COP(=O)([O-])OP(=O)([O-])OC[C@H]1O[C@@H](N2C=NC3=C2N=CN=C3N)[C@H](O)[C@@H]1OP(=O)([O-])[O-].NC(=O)C1=CN([C@@H]2O[C@H](COP(=O)([O-])OP(=O)([O-])OC[C@H]3O[C@@H](N4C=NC5=C4N=CN=C5N)[C@H](OP(=O)([O-])[O-])[C@@H]3O)[C@@H](O)[C@H]2O)C=CC1.[H+]>>CCCCCCCC/C=C\CCCCCCCCCCCCCCCC(=O)SCCNC(=O)CCNC(=O)[C@H](O)C(C)(C)COP(=O)([O-])OP(=O)([O-])OC[C@H]1O[C@@H](N2C=NC3=C2N=CN=C3N)[C@H](O)[C@@H]1OP(=O)([O-])[O-].NC(=O)C1=CC=C[N+]([C@@H]2O[C@H](COP(=O)([O-])OP(=O)([O-])OC[C@H]3O[C@@H](N4C=NC5=C4N=CN=C5N)[C@H](OP(=O)([O-])[O-])[C@@H]3O)[C@@H](O)[C@H]2O)=C1
Status: preliminary, chemically balanced.
Gene Ontology function: GO:0102758 very-long-chain enoyl-CoA reductase activity
Comment: Inferred from experimental evidence in parent RHEA:14473.
Specific form of: a very-long-chain 2,3-saturated fatty acyl-CoA + NADP(+) = a very-long-chain (2E)-enoyl-CoA + NADPH + H(+) (RHEA:14473)
